CD38 (Homo sapiens): relations recorded in HumanCyc
Pathway Commons derived these pairs by rule from the database's reactions. Any PMIDs belong to those reactions, and may not test the pair.

CD38 catalyses a step that follows the step catalysed by CA1 [PMID 8253715]; CA10 [PMID 8253715]; CA11 [PMID 8253715]; CA13 [PMID 8253715]; CA3 [PMID 8253715]; CA4 [PMID 1311094, 2111324, 7625839, 8253715, 8527488, 9054574 and 16 more]; CA5A [PMID 8253715]; CA5B [PMID 8253715]; CA5BP1 [PMID 8253715]; CA6 [PMID 1311094, 2111324, 7625839, 8253715, 8527488, 9054574 and 16 more]; CA7 [PMID 8253715]; CA8 [PMID 8253715]; CA9 [PMID 1311094, 2111324, 7625839, 8253715, 8527488, 9054574 and 16 more]; CAT [PMID 8253715, 10666617, 12872997]; NMNAT1 [PMID 8253715, 11027696]; NMNAT2 [PMID 8253715, 12359228]; NMNAT3 [PMID 8253715, 17402747]; NNT [PMID 8253715, 10673423]; NOCT [PMID 8253715, 31147539].
CD38 catalyses a step that precedes the step catalysed by ADPRM [PMID 8253715]; NAMPT [PMID 8253715, 16690024, 16783377]; NNMT [PMID 8253715, 16690024]; NUDT5 [PMID 8253715, 8394137, 10567213, 10722730, 12717453, 27257257]; NUDT9 [PMID 8253715]; TRPM2 [PMID 8253715].
CD38 controls consumption of NAD(1-) [PMID 8253715, 8394137, 8527488, 10331643, 11866528, 16690024 and 1 more]; cyclic ADP-beta-D-ribose [PMID 8253715]; nicotinate [PMID 16690024]; water [PMID 8253715, 8394137, 8527488, 10331643, 11866528, 16690024 and 1 more].
CD38 controls production of ADP-D-ribose(2-) [PMID 8253715, 8394137, 8527488, 10331643, 11866528, 16690024 and 1 more]; cyclic ADP-beta-D-ribose [PMID 8253715]; nicotinamide [PMID 8253715, 8394137, 8527488, 10331643, 11866528, 16690024 and 1 more]; nicotinate-adenine dinucleotide phosphate(4-) [PMID 16690024].
CD38 is affected by ATP(4-) [PMID 8253715].